Enzyme: Transferred to 7.2.2.14
EC 3.6.3.2
Class: Hydrolases > Acting on acid anhydrides > Acting on acid anhydrides to catalyse transmembrane movement of substances

[Comment]
* Transferred entry: Mg2+-importing ATPase. Now EC 7.2.2.14, P-type Mg2+ transporter

[History]
* EC 3.6.3.2 created 2000, modified 2001, deleted 2018
